Reaction catalysed:
- XMP + diphosphate = xanthine + 5-phospho-alpha-D-ribose 1-diphosphate
Rhea reactions: XMP + diphosphate = xanthine + 5-phospho-alpha-D-ribose 1-diphosphate (RHEA:10800)
Cofactors recorded on its proteins: Mg(2+) (130)
Pathways recorded on its proteins:
- Purine metabolism; XMP biosynthesis via salvage pathway; XMP from xanthine (304)
- Purine metabolism; GMP biosynthesis via salvage pathway; GMP from guanine (130)
- Purine metabolism; IMP biosynthesis via salvage pathway; IMP from hypoxanthine (4)

Swiss-Prot proteins (304 in 297 organisms):
- Acinetobacter baumannii (strain AB0057): xpt (B7I9E1)
- Acinetobacter baumannii (strain AB307-0294): xpt (B7GW49)
- Acinetobacter baumannii (strain ACICU): xpt (B2HZ61)
- Acinetobacter baumannii (strain ATCC 17978 / DSM 105126 / CIP 53.77 / LMG 1025 / NCDC KC755 / 5377): xpt (A3M938)
- Acinetobacter baylyi (strain ATCC 33305 / BD413 / ADP1): xpt (Q6F7W2)
- Actinobacillus pleuropneumoniae serotype 5b (strain L20): gpt (A3MYX7)
- Actinobacillus succinogenes (strain ATCC 55618 / DSM 22257 / CCUG 43843 / 130Z): gpt (A6VKR2)
- Aeromonas hydrophila subsp. hydrophila (strain ATCC 7966 / DSM 30187 / BCRC 13018 / CCUG 14551 / JCM 1027 / KCTC 2358 / NCIMB 9240 / NCTC 8049): gpt (A0KNR2)
- Aeromonas salmonicida (strain A449): gpt (A4SJF2)
- Agathobacter rectalis (strain ATCC 33656 / DSM 3377 / JCM 17463 / KCTC 5835 / VPI 0990) (Eubacterium rectale): xpt (C4ZA66)
- Agrobacterium fabrum (strain C58 / ATCC 33970) (Agrobacterium tumefaciens (strain C58)): gpt (Q8UEM6)
- Aliivibrio fischeri (strain ATCC 700601 / ES114) (Vibrio fischeri): gpt (Q5E6W3)
- Aliivibrio salmonicida (strain LFI1238) (Vibrio salmonicida (strain LFI1238)): gpt (B6EIE9)
- Alkaliphilus metalliredigens (strain QYMF): xpt (A6TTD6)
- Azotobacter vinelandii (strain DJ / ATCC BAA-1303): xpt (C1DJZ2)
- Bacillus anthracis: xpt (Q81SQ5)
- Bacillus anthracis (strain A0248): xpt (C3P5T8)
- Bacillus anthracis (strain CDC 684 / NRRL 3495): xpt (C3L8M1)
- Bacillus cereus (strain 03BB102): xpt (C1ENK3)
- Bacillus cereus (strain AH187): xpt (B7HL82)
- Bacillus cereus (strain AH820): xpt (B7JHT4)
- Bacillus cereus (strain ATCC 10987 / NRS 248): xpt (Q73AS5)
- Bacillus cereus (strain ATCC 14579 / DSM 31 / CCUG 7414 / JCM 2152 / NBRC 15305 / NCIMB 9373 / NCTC 2599 / NRRL B-3711): xpt (Q81FL2)
- Bacillus cereus (strain B4264): xpt (B7HHX2)
- Bacillus cereus (strain G9842): xpt (B7IPE6)
- Bacillus cereus (strain Q1): xpt (B9IVT8)
- Bacillus cereus (strain ZK / E33L): xpt (Q63DG7)
- Bacillus cytotoxicus (strain DSM 22905 / CIP 110041 / 391-98 / NVH 391-98): xpt (A7GNB6)
- Bacillus licheniformis (strain ATCC 14580 / DSM 13 / JCM 2505 / CCUG 7422 / NBRC 12200 / NCIMB 9375 / NCTC 10341 / NRRL NRS-1264 / Gibson 46): xpt (Q65I86)
- Bacillus mycoides (strain KBAB4) (Bacillus weihenstephanensis): xpt (A9VMH5)
- Bacillus pumilus (strain SAFR-032): xpt (A8FEE7)
- Bacillus subtilis (strain 168): xpt (P42085)
- Bacillus thuringiensis (strain Al Hakam): xpt (A0RC17)
- Bacillus thuringiensis subsp. konkukian (strain 97-27): xpt (Q6HKZ0)
- Bacillus velezensis (strain DSM 23117 / BGSC 10A6 / LMG 26770 / FZB42) (Bacillus amyloliquefaciens subsp. plantarum): xpt (A7Z5W2)
- Bacteroides fragilis (strain ATCC 25285 / DSM 2151 / CCUG 4856 / JCM 11019 / LMG 10263 / NCTC 9343 / Onslow / VPI 2553 / EN-2): xpt (Q5LEQ1)
- Bacteroides fragilis (strain YCH46): xpt (Q64VN7)
- Bacteroides thetaiotaomicron (strain ATCC 29148 / DSM 2079 / JCM 5827 / CCUG 10774 / NCTC 10582 / VPI-5482 / E50): xpt (Q8AAN7)
- Bifidobacterium adolescentis (strain ATCC 15703 / DSM 20083 / NCTC 11814 / E194a): xpt (A1A190)
- Bifidobacterium animalis subsp. lactis (strain AD011): xpt (B8DUR4)
- Bifidobacterium longum (strain DJO10A): xpt (B3DSF5)
- Bifidobacterium longum (strain NCC 2705): xpt (Q8G5W1)
- Bifidobacterium longum subsp. infantis (strain ATCC 15697 / DSM 20088 / JCM 1222 / NCTC 11817 / S12): xpt (B7GSB6)
- Bradyrhizobium diazoefficiens (strain JCM 10833 / BCRC 13528 / IAM 13628 / NBRC 14792 / USDA 110): gpt (Q89IM4)
- Brevibacillus brevis (strain 47 / JCM 6285 / NBRC 100599): xpt (C0ZJ16)
- Brucella abortus (strain 2308): gpt (Q2YQ27)
- Brucella anthropi (strain ATCC 49188 / DSM 6882 / CCUG 24695 / JCM 21032 / LMG 3331 / NBRC 15819 / NCTC 12168 / Alc 37) (Ochrobactrum anthropi): gpt (A6X0U5)
- Brucella canis (strain ATCC 23365 / NCTC 10854 / RM-666): gpt (A9MB59)
- Brucella melitensis biotype 1 (strain ATCC 23456 / CCUG 17765 / NCTC 10094 / 16M): gpt (Q8YH64)
- Brucella suis (strain ATCC 23445 / NCTC 10510): gpt (B0CGJ6)
- Brucella suis biovar 1 (strain 1330): gpt (Q8G0P3)
- Buchnera aphidicola subsp. Acyrthosiphon pisum (strain APS) (Acyrthosiphon pisum symbiotic bacterium): gpt (P57339)
- Buchnera aphidicola subsp. Baizongia pistaciae (strain Bp): gpt (Q89AN2)
- Buchnera aphidicola subsp. Schizaphis graminum (strain Sg): gpt (Q8K9R8)
- Cereibacter sphaeroides (strain ATCC 17023 / DSM 158 / JCM 6121 / CCUG 31486 / LMG 2827 / NBRC 12203 / NCIMB 8253 / ATH 2.4.1.) (Rhodobacter sphaeroides): gpt (Q3J3Y6)
- Cereibacter sphaeroides (strain ATCC 17025 / ATH 2.4.3) (Rhodobacter sphaeroides): gpt (A4WRD6)
- Cereibacter sphaeroides (strain ATCC 17029 / ATH 2.4.9) (Rhodobacter sphaeroides): gpt (A3PIG2)
- Chelativorans sp. (strain BNC1): gpt (Q11IP4)
- Chloroflexus aurantiacus (strain ATCC 29364 / DSM 637 / Y-400-fl): xpt (B9LCT9)
- Chloroflexus aurantiacus (strain ATCC 29366 / DSM 635 / J-10-fl): xpt (A9WA88)
- Chromohalobacter israelensis (strain ATCC BAA-138 / DSM 3043 / CIP 106854 / NCIMB 13768 / 1H11) (Chromohalobacter salexigens): gpt (Q1QVR0)
- Citrobacter koseri (strain ATCC BAA-895 / CDC 4225-83 / SGSC4696): gpt (A8AKQ0)
- Clostridioides difficile (strain 630) (Peptoclostridium difficile): xpt (Q185K4)
- Clostridium acetobutylicum (strain ATCC 824 / DSM 792 / JCM 1419 / IAM 19013 / LMG 5710 / NBRC 13948 / NRRL B-527 / VKM B-1787 / 2291 / W): xpt (Q97KP4)
- Clostridium beijerinckii (strain ATCC 51743 / NCIMB 8052) (Clostridium acetobutylicum): xpt (A6LW55)
- Clostridium botulinum (strain ATCC 19397 / Type A): xpt1 (A7FPI7), xpt2 (A7FT29)
- Clostridium botulinum (strain Alaska E43 / Type E3): xpt (B2V327)
- Clostridium botulinum (strain Eklund 17B / Type B): xpt (B2TL11)
- Clostridium botulinum (strain Hall / ATCC 3502 / NCTC 13319 / Type A): xpt1 (A5HYL0), xpt2 (A5I0Y0)
- Clostridium botulinum (strain Langeland / NCTC 10281 / Type F): xpt1 (A7GA73), xpt2 (A7GCI1)
- Clostridium novyi (strain NT): xpt (A0Q2P2)
- Clostridium perfringens (strain 13 / Type A): xpt1 (Q8XNJ8), xpt2 (Q8XKV0)
- Clostridium perfringens (strain ATCC 13124 / DSM 756 / JCM 1290 / NCIMB 6125 / NCTC 8237 / Type A): xpt1 (Q0TUB1), xpt2 (Q0TQZ9)
- Clostridium perfringens (strain SM101 / Type A): xpt1 (Q0SW58), xpt2 (Q0STE8)
- Clostridium tetani (strain Massachusetts / E88): xpt (Q891I6)
- Cronobacter sakazakii (strain ATCC BAA-894) (Enterobacter sakazakii): gpt (A7MEN2)
- Deinococcus deserti (strain DSM 17065 / CIP 109153 / LMG 22923 / VCD115): xpt (C1CZX7)
- Deinococcus geothermalis (strain DSM 11300 / CIP 105573 / AG-3a): xpt (Q1J141)
- Deinococcus radiodurans (strain ATCC 13939 / DSM 20539 / JCM 16871 / CCUG 27074 / LMG 4051 / NBRC 15346 / NCIMB 9279 / VKM B-1422 / R1): xpt (Q9RTY2)
- Desulforamulus reducens (strain ATCC BAA-1160 / DSM 100696 / MI-1) (Desulfotomaculum reducens): xpt (A4J6I7)
- Desulfotalea psychrophila (strain LSv54 / DSM 12343): gpt (Q6AQG4)
- Ectopseudomonas mendocina (strain ymp) (Pseudomonas mendocina): xpt (A4XNV9)
- Edwardsiella ictaluri (strain 93-146): gpt (C5B9M4)
- Enterobacter sp. (strain 638): gpt (A4W6X0)
- Enterococcus faecalis (strain ATCC 700802 / V583): xpt (Q831Y0)
- Erwinia tasmaniensis (strain DSM 17950 / CFBP 7177 / CIP 109463 / NCPPB 4357 / Et1/99): gpt (B2VHN3)
- Escherichia coli (strain 55989 / EAEC): gpt (B7L3Z0)
- Escherichia coli (strain ATCC 8739 / DSM 1576 / NBRC 3972 / NCIMB 8545 / WDCM 00012 / Crooks): gpt (B1J0Z6)
- Escherichia coli (strain K12 / DH10B): gpt (B1XDY1)
- Escherichia coli (strain K12 / MC4100 / BW2952): gpt (C4ZT95)
- Escherichia coli (strain K12): gpt (P0A9M5)
- Escherichia coli (strain SE11): gpt (B6I018)
- Escherichia coli (strain SMS-3-5 / SECEC): gpt (B1LHT4)
- Escherichia coli (strain UTI89 / UPEC): gpt (Q1RFT3)
- Escherichia coli O127:H6 (strain E2348/69 / EPEC): gpt (B7UJC6)
- Escherichia coli O139:H28 (strain E24377A / ETEC): gpt (A7ZHZ7)
- Escherichia coli O157:H7: gpt (P0A9M6)
- Escherichia coli O157:H7 (strain EC4115 / EHEC): gpt (B5Z1I2)
- Escherichia coli O17:K52:H18 (strain UMN026 / ExPEC): gpt (B7N8G9)
- Escherichia coli O1:K1 / APEC: gpt (A1A7U9)
- Escherichia coli O45:K1 (strain S88 / ExPEC): gpt (B7MC88)
- Escherichia coli O6:H1 (strain CFT073 / ATCC 700928 / UPEC): gpt (Q8FKM7)
- Escherichia coli O6:K15:H31 (strain 536 / UPEC): gpt (Q0TL78)
- Escherichia coli O7:K1 (strain IAI39 / ExPEC): gpt (B7NK87)
- Escherichia coli O8 (strain IAI1): gpt (B7M267)
- Escherichia coli O81 (strain ED1a): gpt (B7MQ74)
- Escherichia coli O9:H4 (strain HS): gpt (A7ZWK1)
- Escherichia fergusonii (strain ATCC 35469 / DSM 13698 / CCUG 18766 / IAM 14443 / JCM 21226 / LMG 7866 / NBRC 102419 / NCTC 12128 / CDC 0568-73): gpt (B7LNG2)
- Exiguobacterium artemiae (strain DSM 17290 / CCUG 55495 / CIP 109462 / JCM 13490 / 255-15) (Exiguobacterium sibiricum): xpt (B1YHS1)
- Exiguobacterium sp. (strain ATCC BAA-1283 / AT1b): xpt (C4L0T7)
- Finegoldia magna (strain ATCC 29328 / DSM 20472 / WAL 2508) (Peptostreptococcus magnus): xpt (B0S259)
- Geobacillus thermodenitrificans (strain NG80-2): xpt (A4IN63)
- Gluconobacter oxydans (strain 621H) (Gluconobacter suboxydans): gpt (Q5FUI1)
- Haemophilus ducreyi (strain 35000HP / ATCC 700724): gpt (Q7VKP2)
- Haemophilus influenzae (strain 86-028NP): gpt1 (Q4QMP2), gpt2 (Q4QMM6)
- Haemophilus influenzae (strain ATCC 51907 / DSM 11121 / KW20 / Rd): gpt1 (P43859)
- Halalkalibacterium halodurans (strain ATCC BAA-125 / DSM 18197 / FERM 7344 / JCM 9153 / C-125) (Bacillus halodurans): xpt (Q9KCQ5)
- Heliobacterium modesticaldum (strain ATCC 51547 / Ice1): xpt (B0TCJ8)
- Histophilus somni (strain 129Pt) (Haemophilus somnus): gpt (Q0I1C0)
- Histophilus somni (strain 2336) (Haemophilus somnus): gpt (B0UWV5)
- Idiomarina loihiensis (strain ATCC BAA-735 / DSM 15497 / L2-TR): gpt (Q5QW45)
- Jannaschia sp. (strain CCS1): gpt (Q28PG8)
- Klebsiella pneumoniae subsp. pneumoniae (strain ATCC 700721 / MGH 78578): gpt (A6T532)
- Klebsiella variicola (strain 342) (Klebsiella pneumoniae): gpt (B5Y1E0)
- Lachnoclostridium phytofermentans (strain ATCC 700394 / DSM 18823 / ISDg) (Clostridium phytofermentans): xpt (A9KTA4)
- Lacticaseibacillus casei (strain BL23) (Lactobacillus casei): xpt (B3WDB0)
- Lacticaseibacillus paracasei (strain ATCC 334 / BCRC 17002 / CCUG 31169 / CIP 107868 / KCTC 3260 / NRRL B-441) (Lactobacillus paracasei): xpt (Q03A64)
- Lactiplantibacillus plantarum (strain ATCC BAA-793 / NCIMB 8826 / WCFS1) (Lactobacillus plantarum): xpt (Q88XQ4)
- Lactobacillus acidophilus (strain ATCC 700396 / NCK56 / N2 / NCFM): xpt (Q5FMD9)
- Lactobacillus delbrueckii subsp. bulgaricus (strain ATCC 11842 / DSM 20081 / BCRC 10696 / JCM 1002 / NBRC 13953 / NCIMB 11778 / NCTC 12712 / WDCM 00102 / Lb 14): xpt (Q1GBU9)
- Lactobacillus delbrueckii subsp. bulgaricus (strain ATCC BAA-365 / Lb-18): xpt (Q04CA6)
- Lactobacillus gasseri (strain ATCC 33323 / DSM 20243 / BCRC 14619 / CIP 102991 / JCM 1131 / KCTC 3163 / NCIMB 11718 / NCTC 13722 / AM63): xpt (Q046I4)
- Lactobacillus helveticus (strain DPC 4571): xpt (A8YXG4)
- Lactobacillus johnsonii (strain CNCM I-12250 / La1 / NCC 533): xpt (Q74LF9)
- Lactococcus lactis subsp. cremoris (strain MG1363): xpt (A2RKX0)
- Lactococcus lactis subsp. cremoris (strain SK11): xpt (Q02Z29)
- Lactococcus lactis subsp. lactis (strain IL1403) (Streptococcus lactis): xpt (Q9CGF0)
- Laribacter hongkongensis (strain HLHK9): xpt (C1DBA1)
- Latilactobacillus sakei subsp. sakei (strain 23K) (Lactobacillus sakei subsp. sakei): xpt (Q38VB9)
- Leuconostoc mesenteroides subsp. mesenteroides (strain ATCC 8293 / DSM 20343 / BCRC 11652 / CCM 1803 / JCM 6124 / NCDO 523 / NBRC 100496 / NCIMB 8023 / NCTC 12954 / NRRL B-1118 / 37Y): xpt (Q03UJ4)
- Levilactobacillus brevis (strain ATCC 367 / BCRC 12310 / CIP 105137 / JCM 1170 / LMG 11437 / NCIMB 947 / NCTC 947) (Lactobacillus brevis): xpt (Q03Q10)
- Ligilactobacillus salivarius (strain UCC118) (Lactobacillus salivarius): xpt (Q1WSL3)
- Limosilactobacillus fermentum (strain NBRC 3956 / LMG 18251) (Lactobacillus fermentum): xpt (B2GDT2)
- Limosilactobacillus reuteri (strain DSM 20016) (Lactobacillus reuteri): xpt (A5VLG9)
- Limosilactobacillus reuteri subsp. reuteri (strain JCM 1112) (Lactobacillus reuteri): xpt (B2G8U2)
- Listeria innocua serovar 6a (strain ATCC BAA-680 / CLIP 11262): xpt (Q92AC4)
- Listeria monocytogenes serotype 4b (strain CLIP80459): xpt (C1KWI4)
- Listeria monocytogenes serotype 4b (strain F2365): xpt (Q71YD1)
- Listeria monocytogenes serovar 1/2a (strain ATCC BAA-679 / EGD-e): xpt (Q8Y617)
- Listeria welshimeri serovar 6b (strain ATCC 35897 / DSM 20650 / CCUG 15529 / CIP 8149 / NCTC 11857 / SLCC 5334 / V8): xpt (A0AJZ0)
- Macrococcoides caseolyticum (strain JCSC5402) (Macrococcus caseolyticus): xpt (B9E8Y3)
- Mannheimia succiniciproducens (strain KCTC 0769BP / MBEL55E): gpt (Q65QN6)
- Mesorhizobium japonicum (strain LMG 29417 / CECT 9101 / MAFF 303099) (Mesorhizobium loti (strain MAFF 303099)): gpt (Q98NH3)
- Moorella thermoacetica (strain ATCC 39073 / JCM 9320): xpt (Q2RKK1)
- Nitratidesulfovibrio vulgaris (strain ATCC 29579 / DSM 644 / CCUG 34227 / NCIMB 8303 / VKM B-1760 / Hildenborough) (Desulfovibrio vulgaris): gpt (Q72D63)
- Nitratidesulfovibrio vulgaris (strain DP4) (Desulfovibrio vulgaris): gpt (A1VES8)
- Nitrobacter hamburgensis (strain DSM 10229 / NCIMB 13809 / X14): gpt (Q1QK75)
- Nitrobacter winogradskyi (strain ATCC 25391 / DSM 10237 / CIP 104748 / NCIMB 11846 / Nb-255): gpt (Q3SQJ9)
- Oceanobacillus iheyensis (strain DSM 14371 / CIP 107618 / JCM 11309 / KCTC 3954 / HTE831): xpt (Q8CUP6)
- Oenococcus oeni (strain ATCC BAA-331 / PSU-1): xpt (Q04GD7)
- Oleidesulfovibrio alaskensis (strain ATCC BAA-1058 / DSM 17464 / G20) (Desulfovibrio alaskensis): gpt (Q311U1)
- Parabacteroides distasonis (strain ATCC 8503 / DSM 20701 / CIP 104284 / JCM 5825 / NCTC 11152): xpt (A6LC43)
- Pasteurella multocida (strain Pm70): gpt (Q9CL73)
- Pectobacterium atrosepticum (strain SCRI 1043 / ATCC BAA-672) (Erwinia carotovora subsp. atroseptica): gpt (Q6D1I0)
- Pectobacterium carotovorum subsp. carotovorum (strain PC1): gpt (C6DCY0)
- Pediococcus pentosaceus (strain ATCC 25745 / CCUG 21536 / LMG 10740 / 183-1w): xpt (Q03EG0)
- Phocaeicola vulgatus (strain ATCC 8482 / DSM 1447 / JCM 5826 / CCUG 4940 / NBRC 14291 / NCTC 11154) (Bacteroides vulgatus): xpt (A6L3C5)
- Photobacterium profundum (strain SS9): gpt (Q6LTX6)
- Photorhabdus laumondii subsp. laumondii (strain DSM 15139 / CIP 105565 / TT01) (Photorhabdus luminescens subsp. laumondii): gpt (Q7N7B4)
- Plasmodium falciparum (isolate FCR-3 / Gambia): LACZ (P20035)
- Plasmodium falciparum (isolate K1 / Thailand): LACZ (P07833)
- Porphyromonas gingivalis (strain ATCC 33277 / DSM 20709 / CIP 103683 / JCM 12257 / NCTC 11834 / 2561): xpt (B2RH69)
- Porphyromonas gingivalis (strain ATCC BAA-308 / W83): xpt (Q7MT44)
- Proteus mirabilis (strain HI4320): gpt (B4EUU7)
- Pseudomonas aeruginosa (strain ATCC 15692 / DSM 22644 / CIP 104116 / JCM 14847 / LMG 12228 / 1C / PRS 101 / PAO1): xpt (Q9HTQ6)
- Pseudomonas aeruginosa (strain LESB58): xpt (B7V5I9)
- Pseudomonas aeruginosa (strain UCBPP-PA14): xpt (Q02E64)
- Pseudomonas entomophila (strain DSM 28517 / CCUG 61470 / CECT 7985 / L48): xpt (Q1I2W1)
- Pseudomonas fluorescens (strain ATCC BAA-477 / NRRL B-23932 / Pf-5): xpt (Q4K3U3)
- Pseudomonas fluorescens (strain Pf0-1): xpt (Q3K4P7)
- Pseudomonas fluorescens (strain SBW25): xpt (C3K452)
- Pseudomonas paraeruginosa (strain DSM 24068 / PA7) (Pseudomonas aeruginosa (strain PA7)): xpt (A6VEA3)
- Pseudomonas putida (strain ATCC 47054 / DSM 6125 / CFBP 8728 / NCIMB 11950 / KT2440): xpt (Q88CB6)
- Pseudomonas putida (strain ATCC 700007 / DSM 6899 / JCM 31910 / BCRC 17059 / LMG 24140 / F1): xpt (A5WAY3)
- Pseudomonas putida (strain GB-1): xpt (B0KQ69)
- Pseudomonas savastanoi pv. phaseolicola (strain 1448A / Race 6) (Pseudomonas syringae pv. phaseolicola (strain 1448A / Race 6)): xpt (Q48QC3)
- Pseudomonas syringae pv. syringae (strain B728a): xpt (Q500M2)
- Pseudomonas syringae pv. tomato (strain ATCC BAA-871 / DC3000): xpt (Q88BA5)
- Rhizobium etli (strain ATCC 51251 / DSM 11541 / JCM 21823 / NBRC 15573 / CFN 42): gpt (Q2K9D7)
- Rhizobium johnstonii (strain DSM 114642 / LMG 32736 / 3841) (Rhizobium leguminosarum bv. viciae): gpt (Q1MHW9)
- Rhizobium meliloti (strain 1021) (Ensifer meliloti) (Sinorhizobium meliloti): gpt (Q92PU1)
- Rhodopseudomonas palustris (strain ATCC BAA-98 / CGA009): gpt (Q6N7S7)
- Rhodopseudomonas palustris (strain BisB18): gpt (Q212I9)
- Rhodopseudomonas palustris (strain BisB5): gpt (Q138L1)
- Rhodopseudomonas palustris (strain HaA2): gpt (Q2IV51)
- Roseobacter denitrificans (strain ATCC 33942 / OCh 114) (Erythrobacter sp. (strain OCh 114)) (Roseobacter denitrificans): gpt (Q163Y8)
- Ruegeria pomeroyi (strain ATCC 700808 / DSM 15171 / DSS-3) (Silicibacter pomeroyi): gpt (Q5LRI5)
- Ruegeria sp. (strain TM1040) (Silicibacter sp.): gpt (Q1GHI7)
- Ruminiclostridium cellulolyticum (strain ATCC 35319 / DSM 5812 / JCM 6584 / H10) (Clostridium cellulolyticum): xpt (B8I1G1)
- Salmonella agona (strain SL483): gpt (B5EWK0)
- Salmonella arizonae (strain ATCC BAA-731 / CDC346-86 / RSK2980): gpt (A9MNR9)
- Salmonella choleraesuis (strain SC-B67): gpt (Q57ST7)
- Salmonella dublin (strain CT_02021853): gpt (B5FJW9)
- Salmonella enteritidis PT4 (strain P125109): gpt (B5R4S1)
- Salmonella gallinarum (strain 287/91 / NCTC 13346): gpt (B5R5R4)
- Salmonella heidelberg (strain SL476): gpt (B4T7Q0)
- Salmonella newport (strain SL254): gpt (B4SVV9)
- Salmonella paratyphi A (strain AKU_12601): gpt (B5BDQ2)
- Salmonella paratyphi A (strain ATCC 9150 / SARB42): gpt (Q5PF80)
- Salmonella paratyphi B (strain ATCC BAA-1250 / SPB7): gpt (A9MY09)
- Salmonella paratyphi C (strain RKS4594): gpt (C0Q6T6)
- Salmonella schwarzengrund (strain CVM19633): gpt (B4TZ85)
- Salmonella typhi: gpt (P0A278)
- Salmonella typhimurium (strain LT2 / SGSC1412 / ATCC 700720): gpt (P0A277)
- Serratia proteamaculans (strain 568): gpt (A8GAD0)
- Shigella boydii serotype 18 (strain CDC 3083-94 / BS512): gpt (B2U3S9)
- Shigella boydii serotype 4 (strain Sb227): gpt (Q325P8)
- Shigella dysenteriae serotype 1 (strain Sd197): gpt (Q32J21)
- Shigella flexneri: gpt (P0A9M7)
- Shigella flexneri serotype 5b (strain 8401): gpt (Q0T7Q9)
- Shigella sonnei (strain Ss046): gpt (Q3Z599)
- Shouchella clausii (strain KSM-K16) (Alkalihalobacillus clausii): xpt (Q5WI27)
- Sinorhizobium medicae (strain WSM419) (Ensifer medicae): gpt (A6U9A2)
- Sodalis glossinidius (strain morsitans): gpt (Q2NVF2)
- Staphylococcus aureus (strain COL): xpt (Q5HIQ9)
- Staphylococcus aureus (strain JH1): xpt (A6TYN9)
- Staphylococcus aureus (strain JH9): xpt (A5IPW7)
- Staphylococcus aureus (strain MRSA252): xpt (Q6GJQ9)
- Staphylococcus aureus (strain MSSA476): xpt (Q6GC84)
- Staphylococcus aureus (strain MW2): xpt (Q7A1T6)
- Staphylococcus aureus (strain Mu3 / ATCC 700698): xpt (A7WY89)
- Staphylococcus aureus (strain Mu50 / ATCC 700699): xpt (Q99WJ1)
- Staphylococcus aureus (strain N315): xpt (Q7A7I5)
- Staphylococcus aureus (strain NCTC 8325 / PS 47): xpt (Q2G0Y9)
- Staphylococcus aureus (strain Newman): xpt (A6QE68)
- Staphylococcus aureus (strain USA300 / TCH1516): xpt (A8Z0Q8)
- Staphylococcus aureus (strain USA300): xpt (Q2FJM8)
- Staphylococcus aureus (strain bovine RF122 / ET3-1): xpt (Q2YVL8)
- Staphylococcus carnosus (strain TM300): xpt (B9DM01)
- Staphylococcus epidermidis (strain ATCC 12228 / FDA PCI 1200): xpt (Q8CQR0)
- Staphylococcus epidermidis (strain ATCC 35984 / DSM 28319 / BCRC 17069 / CCUG 31568 / BM 3577 / RP62A): xpt (Q5HRX4)
- Staphylococcus haemolyticus (strain JCSC1435): xpt (Q4L383)
- Staphylococcus saprophyticus subsp. saprophyticus (strain ATCC 15305 / DSM 20229 / NCIMB 8711 / NCTC 7292 / S-41): xpt (Q49UU6)
- Streptococcus agalactiae serotype III (strain NEM316): xpt (Q8E5B5)
- Streptococcus agalactiae serotype Ia (strain ATCC 27591 / A909 / CDC SS700): xpt (Q3K111)
- Streptococcus agalactiae serotype V (strain ATCC BAA-611 / 2603 V/R): xpt (Q8DZL5)
- Streptococcus equi subsp. equi (strain 4047): xpt (C0MBC1)
- Streptococcus equi subsp. zooepidemicus (strain H70): xpt (C0MF03)
- Streptococcus gordonii (strain Challis / ATCC 35105 / BCRC 15272 / CH1 / DL1 / V288): xpt (A8AXD5)
- Streptococcus mitis: xpt (Q9ZEE3)
- Streptococcus pneumoniae (strain 70585): xpt (C1C9B2)
- Streptococcus pneumoniae (strain ATCC 700669 / Spain 23F-1): xpt (B8ZN87)
- Streptococcus pneumoniae (strain ATCC BAA-255 / R6): xpt (Q8DNL1)
- Streptococcus pneumoniae (strain CGSP14): xpt (B2ISU6)
- Streptococcus pneumoniae (strain Hungary19A-6): xpt (B1I857)
- Streptococcus pneumoniae (strain JJA): xpt (C1CG72)
- Streptococcus pneumoniae (strain P1031): xpt (C1CMF7)
- Streptococcus pneumoniae (strain Taiwan19F-14): xpt (C1CT78)
- Streptococcus pneumoniae serotype 19F (strain G54): xpt (B5E1V8)
- Streptococcus pneumoniae serotype 2 (strain D39 / NCTC 7466): xpt (Q04IV9)
- Streptococcus pneumoniae serotype 4 (strain ATCC BAA-334 / TIGR4): xpt (Q97P00)
- Streptococcus pyogenes serotype M1: xpt (Q99ZQ0)
- Streptococcus pyogenes serotype M12 (strain MGAS2096): xpt (Q1JBS4)
- Streptococcus pyogenes serotype M12 (strain MGAS9429): xpt (Q1JLQ7)
- Streptococcus pyogenes serotype M18 (strain MGAS8232): xpt (Q7CN84)
- Streptococcus pyogenes serotype M2 (strain MGAS10270): xpt (Q1JGV7)
- Streptococcus pyogenes serotype M28 (strain MGAS6180): xpt (Q48TL5)
- Streptococcus pyogenes serotype M3 (strain ATCC BAA-595 / MGAS315): xpt (P0DH48)
- Streptococcus pyogenes serotype M3 (strain SSI-1): xpt (P0DH49)
- Streptococcus pyogenes serotype M4 (strain MGAS10750): xpt (Q1J6M6)
- Streptococcus pyogenes serotype M49 (strain NZ131): xpt (B5XLI3)
- Streptococcus pyogenes serotype M5 (strain Manfredo): xpt (A2REI4)
- Streptococcus pyogenes serotype M6 (strain ATCC BAA-946 / MGAS10394): xpt (Q5XC74)
- Streptococcus sanguinis (strain SK36): xpt (A3CMY9)
- Streptococcus thermophilus: xpt (Q9AGS1)
- Streptococcus uberis (strain ATCC BAA-854 / 0140J): xpt (B9DS40)
- Stutzerimonas stutzeri (strain A1501) (Pseudomonas stutzeri): xpt (A4VGU2)
- Toxoplasma gondii: HPRT (Q26997)
- Tritrichomonas foetus (Trichomonas foetus) (Tritrichomonas suis): HPT (P51900)
- Vibrio atlanticus (strain LGP32) (Vibrio splendidus (strain Mel32)): gpt (B7VJB5)
- Vibrio campbellii (strain ATCC BAA-1116): gpt (A7MWU9)
- Vibrio cholerae serotype O1 (strain ATCC 39315 / El Tor Inaba N16961): gpt (Q9KPT5)
- Vibrio cholerae serotype O1 (strain ATCC 39541 / Classical Ogawa 395 / O395): gpt (A5F5Y8)
- Vibrio cholerae serotype O1 (strain M66-2): gpt (C3LQ49)
- Vibrio parahaemolyticus serotype O3:K6 (strain RIMD 2210633): gpt (Q87RV3)
- Vibrio vulnificus (strain CMCP6): gpt (Q8DF90)
- Vibrio vulnificus (strain YJ016): gpt (Q7MN62)
- Yersinia enterocolitica serotype O:8 / biotype 1B (strain NCTC 13174 / 8081): gpt (A1JNY0)
- Yersinia pestis: gpt (Q8ZC05)
- Yersinia pestis (strain Pestoides F): gpt (A4TPK4)
- Yersinia pestis bv. Antiqua (strain Angola): gpt (A9R2X4)
- Yersinia pestis bv. Antiqua (strain Antiqua): gpt (Q1C4E3)
- Yersinia pestis bv. Antiqua (strain Nepal516): gpt (Q1CLD0)
- Yersinia pseudotuberculosis serotype I (strain IP32953): gpt (Q66DZ2)
- Yersinia pseudotuberculosis serotype IB (strain PB1/+): gpt (B2K658)
- Yersinia pseudotuberculosis serotype O:1b (strain IP 31758): gpt (A7FLI5)
- Yersinia pseudotuberculosis serotype O:3 (strain YPIII): gpt (B1JIH6)

This is EC 2.4.2.22, xanthine phosphoribosyltransferase.
Other names: Xan phosphoribosyltransferase; xanthine-guanine phosphoribosyltransferase; xanthosine 5'-phosphate pyrophosphorylase; xanthylate pyrophosphorylase; xanthylic pyrophosphorylase; XMP pyrophosphorylase
Class: Transferases (EC 2.-.-.-) > Glycosyltransferases (EC 2.4.-.-) > Pentosyltransferases (EC 2.4.2.-)
